Potassium
Murinae, Comparative Toxicogenomics Database, MeSH D011188

Interactions in context:
- barium chloride inhibits the reaction [[KCNJ3 protein binds to KCNJ6 protein] which results in increased transport of Potassium] (PMID 17021048)
- [KCNJ3 protein binds to KCNJ6 protein] which results in increased transport of Potassium (PMID 17021048)
- Testosterone inhibits the reaction [[KCNJ3 protein binds to KCNJ6 protein] which results in increased transport of Potassium] (PMID 17021048)
